MNXR174667: Mg2+-ATPase

Reaction: H(+) (MNXM1) [side 1] + 1-hexacosanoyl-2-(9Z,12Z-octadecadienoyl)-sn-glycero-3-phospho-L-serine (MNXM32643) [side 2] + ADP (MNXM40333) [side 1] + phosphate (MNXM9) [side 1] = 1-hexacosanoyl-2-(9Z,12Z-octadecadienoyl)-sn-glycero-3-phospho-L-serine (MNXM32643) [side 1] + ATP (MNXM3) [side 1] + H2O (WATER) [side 1]
Mass and charge balanced. Transport between compartments.
Compounds:
- H(+) (MNXM1; mnx:PROTON), H, charge 1, SMILES [H+]
- 1-hexacosanoyl-2-(9Z,12Z-octadecadienoyl)-sn-glycero-3-phospho-L-serine (MNXM32643; slm:000005888), C50H93NO10P, charge -1, SMILES CCCCC/C=C\C/C=C\CCCCCCCC(=O)O[C@H](COC(=O)CCCCCCCCCCCCCCCCCCCCCCCCC)COP(=O)([O-])OC[C@H]([NH3+])C(=O)[O-]
- ADP (MNXM40333; chebi:456216), C10H12N5O10P2, charge -3, SMILES NC1=NC=NC2=C1N=CN2[C@@H]1O[C@H](COP(=O)([O-])OP(=O)([O-])[O-])[C@@H](O)[C@H]1O
- phosphate (MNXM9; chebi:43474), HO4P, charge -2, SMILES [H]OP(=O)([O-])[O-]
- ATP (MNXM3; chebi:30616), C10H12N5O13P3, charge -4, SMILES NC1=NC=NC2=C1N=CN2[C@@H]1O[C@H](COP(=O)([O-])OP(=O)([O-])OP(=O)([O-])[O-])[C@@H](O)[C@H]1O
- H2O (WATER; mnx:WATER), H2O, charge 0, SMILES [H]O[H]
EC numbers: 3.6.3.1 (Transferred entry: 7.6.2.1)

The same reaction in each source database:
- ModelSEED rxn18340 (Mg2+-ATPase; 3.6.3.1-RXN.ce.metaexp.CPD-8412_CPD-8412; ATP phosphohydrolase (phospholipid-flipping); aminophospholipid-transporting ATPase; flippase; phospholipid-translocating ATPase): H2O [inside] + ATP [inside] + 1-26:0-2-18:2-phosphatidylserine [inside] = ADP [inside] + Phosphate [inside] + H+ [inside] + 1-26:0-2-18:2-phosphatidylserine [outside]
